Nfe2l1 (nuclear factor, erythroid derived 2,-like 1)
Mus musculus, PhosphoSitePlus regulatory sites

Protein type: DNA-binding; Transcription factor
UniProt: Q61985

Modified sites with a known effect (1):
- S497 phosphorylation: EGAVGYSsDSETLDL | process: transcription, inhibited | PMID 23816881
